Organism: Homo sapiens

Complexes listed under this subunit:
1. BKCA-beta2AR complex: [this subunit], KCNMA1 [CORUM, Compleat; PMID 15141163]
2. [this subunit] homodimer complex: [this subunit] x2 [CORUM, PDB; PMID 17363375; PDB:6e67, PDB:5jqh]

Subunit: ADRB2